Regulon: SdaR regulon
Species: Shewanella piezotolerans WP3
Database: RegPrecise 3
Biological process: Glycerate utilization
Effector: Glycerate
Regulator family: SdaR
Regulator locus tag: swp_3289
Regulog: SdaR - Shewanellaceae
Regulator type: Transcription factor
Regulation mode: repressor
Size: 2 genes in 1 operons
Method: comparative genomics reconstruction; positions are relative to the first gene's start codon

Regulated operons:
Operon grtP-garK
  Site: AACTGTGCACGCGCACAAAT at -190 (score 5.8)
  grtP (swp_3291): D-glycerate transporter, GntP family
  garK (swp_3292): Glycerate kinase (EC 2.7.1.31)
